EC 2.3.1.129: acyl-[acyl-carrier-protein]--UDP-N-acetylglucosamine O-acyltransferase

Other names: acyl-[acyl-carrier-protein]-UDP-N-acetylglucosamine O-acyltransferase; UDP-N-acetylglucosamine acyltransferase
Class: Transferases (EC 2.-.-.-) > Acyltransferases (EC 2.3.-.-) > Transferring groups other than amino-acyl groups (EC 2.3.1.-)
Reaction catalysed:
- a (3R)-hydroxyacyl-[ACP] + UDP-N-acetyl-alpha-D-glucosamine = a UDP-3-O-[(3R)-3-hydroxyacyl]-N-acetyl-alpha-D-glucosamine + holo-[ACP]
Rhea reactions: (3R)-hydroxytetradecanoyl-[ACP] + UDP-N-acetyl-alpha-D-glucosamine = UDP-3-O-[(3R)-3-hydroxytetradecanoyl]-N-acetyl-alpha-D-glucosamine + holo-[ACP] (RHEA:13925); a (3R)-hydroxyacyl-[ACP] + UDP-N-acetyl-alpha-D-glucosamine = a UDP-3-O-[(3R)-3-hydroxyacyl]-N-acetyl-alpha-D-glucosamine + holo-[ACP] (RHEA:67812)
Comments:
- Involved with EC 2.4.1.182 and EC 2.7.1.130 in the biosynthesis of the phosphorylated glycolipid, lipid A, in the outer membrane of Gram-negative bacteria.
Pathways recorded on its proteins:
- Glycolipid biosynthesis; lipid IV(A) biosynthesis; lipid IV(A) from (3R)-3-hydroxytetradecanoyl-[acyl-carrier-protein] and UDP-N-acetyl-alpha-D-glucosamine (268)

Swiss-Prot proteins (268 in 268 organisms):
- Actinobacillus pleuropneumoniae serotype 5b (strain L20): lpxA (A3MZC5)
- Actinobacillus pleuropneumoniae serotype 7 (strain AP76): lpxA (B3H0S1)
- Actinobacillus succinogenes (strain ATCC 55618 / DSM 22257 / CCUG 43843 / 130Z): lpxA (A6VQJ6)
- Aeromonas hydrophila subsp. hydrophila (strain ATCC 7966 / DSM 30187 / BCRC 13018 / CCUG 14551 / JCM 1027 / KCTC 2358 / NCIMB 9240 / NCTC 8049): lpxA (A0KHH5)
- Aeromonas salmonicida (strain A449): lpxA (A4SQH0)
- Agrobacterium fabrum (strain C58 / ATCC 33970) (Agrobacterium tumefaciens (strain C58)): lpxA (Q8UFL3)
- Akkermansia muciniphila (strain ATCC BAA-835 / DSM 22959 / JCM 33894 / BCRC 81048 / CCUG 64013 / CIP 107961 / Muc): lpxA (B2ULY0)
- Albidiferax ferrireducens (strain ATCC BAA-621 / DSM 15236 / T118) (Rhodoferax ferrireducens): lpxA (Q21WX8)
- Aliarcobacter butzleri (strain RM4018) (Arcobacter butzleri): lpxA (A8EWV5)
- Aliivibrio fischeri (strain ATCC 700601 / ES114) (Vibrio fischeri): lpxA (Q5E3F1)
- Aliivibrio fischeri (strain MJ11) (Vibrio fischeri): lpxA (B5F9W4)
- Aliivibrio salmonicida (strain LFI1238) (Vibrio salmonicida (strain LFI1238)): lpxA (B6EJW8)
- Alkalilimnicola ehrlichii (strain ATCC BAA-1101 / DSM 17681 / MLHE-1): lpxA (Q0A7J1)
- Allochromatium vinosum (strain ATCC 17899 / DSM 180 / NBRC 103801 / NCIMB 10441 / D) (Chromatium vinosum): lpxA (Q46481)
- Anaeromyxobacter dehalogenans (strain 2CP-C): lpxA (Q2IPX7)
- Anaeromyxobacter dehalogenans (strain ATCC BAA-258 / DSM 21875 / 2CP-1): lpxA (B8JFW9)
- Anaeromyxobacter sp. (strain Fw109-5): lpxA (A7H9D6)
- Anaeromyxobacter sp. (strain K): lpxA (B4UGV2)
- Aquifex aeolicus (strain VF5): lpxA (O66862)
- Arabidopsis thaliana (Mouse-ear cress): LPXA (Q9SU91)
- Azorhizobium caulinodans (strain ATCC 43989 / DSM 5975 / JCM 20966 / LMG 6465 / NBRC 14845 / NCIMB 13405 / ORS 571): lpxA (A8I491)
- Azotobacter vinelandii (strain DJ / ATCC BAA-1303): lpxA (C1DST4)
- Bartonella bacilliformis (strain ATCC 35685 / KC583 / Herrer 020/F12,63): lpxA (A1USE7)
- Bartonella henselae (strain ATCC 49882 / DSM 28221 / CCUG 30454 / Houston 1) (Rochalimaea henselae): lpxA (Q8VQ21)
- Bartonella quintana (strain Toulouse) (Rochalimaea quintana): lpxA (Q6G1J6)
- Bartonella tribocorum (strain DSM 28219 / CCUG 45778 / CIP 105476 / IBS 506): lpxA (A9ISM8)
- Blochmanniella floridana: lpxA (Q7VRD4)
- Blochmanniella pennsylvanica (strain BPEN): lpxA (Q493C0)
- Brucella abortus (strain 2308): lpxA (Q2YRQ5)
- Brucella abortus (strain S19): lpxA (B2S601)
- Brucella abortus biovar 1 (strain 9-941): lpxA (P0C110)
- Brucella anthropi (strain ATCC 49188 / DSM 6882 / CCUG 24695 / JCM 21032 / LMG 3331 / NBRC 15819 / NCTC 12168 / Alc 37) (Ochrobactrum anthropi): lpxA (A6X0K1)
- Brucella canis (strain ATCC 23365 / NCTC 10854 / RM-666): lpxA (A9M5G4)
- Brucella melitensis biotype 1 (strain ATCC 23456 / CCUG 17765 / NCTC 10094 / 16M): lpxA (P65320)
- Brucella melitensis biotype 2 (strain ATCC 23457): lpxA (C0RJC0)
- Brucella ovis (strain ATCC 25840 / 63/290 / NCTC 10512): lpxA (A5VQS3)
- Brucella suis (strain ATCC 23445 / NCTC 10510): lpxA (B0CGU9)
- Brucella suis biovar 1 (strain 1330): lpxA (P65321)
- Burkholderia ambifaria (strain ATCC BAA-244 / DSM 16087 / CCUG 44356 / LMG 19182 / AMMD) (Burkholderia cepacia (strain AMMD)): lpxA (Q0BE27)
- Burkholderia ambifaria (strain MC40-6): lpxA (B1YS62)
- Burkholderia cenocepacia (strain ATCC BAA-245 / DSM 16553 / LMG 16656 / NCTC 13227 / J2315 / CF5610) (Burkholderia cepacia (strain J2315)): lpxA (B4ECL9)
- Burkholderia cenocepacia (strain HI2424): lpxA (A0K8D1)
- Burkholderia lata (strain ATCC 17760 / DSM 23089 / LMG 22485 / NCIMB 9086 / R18194 / 383): lpxA (Q39F55)
- Burkholderia mallei (strain ATCC 23344): lpxA (Q62JD6)
- Burkholderia mallei (strain NCTC 10229): lpxA (A2SB85)
- Burkholderia mallei (strain NCTC 10247): lpxA (A3MKT0)
- Burkholderia mallei (strain SAVP1): lpxA (A1V556)
- Burkholderia multivorans (strain ATCC 17616 / 249): lpxA (A9AIM6)
- Burkholderia orbicola (strain AU 1054): lpxA (Q1BHH0)
- Burkholderia orbicola (strain MC0-3): lpxA (B1JUD8)
- Burkholderia pseudomallei (strain 1106a): lpxA (A3NWL8)
- Burkholderia pseudomallei (strain 1710b): lpxA (Q3JR41)
- Burkholderia pseudomallei (strain 668): lpxA (A3NAT5)
- Burkholderia pseudomallei (strain K96243): lpxA (Q63T24)
- Burkholderia thailandensis (strain ATCC 700388 / DSM 13276 / CCUG 48851 / CIP 106301 / E264): lpxA (Q2SWY6)
- Burkholderia vietnamiensis (strain G4 / LMG 22486) (Burkholderia cepacia (strain R1808)): lpxA (A4JF63)
- Campylobacter concisus (strain 13826): lpxA (A8Z6P9)
- Campylobacter curvus (strain 525.92): lpxA (A7GWE8)
- Campylobacter jejuni (strain RM1221): lpxA (Q5HWJ2)
- Campylobacter jejuni subsp. doylei (strain ATCC BAA-1458 / RM4099 / 269.97): lpxA (A7H597)
- Campylobacter jejuni subsp. jejuni serotype O:2 (strain ATCC 700819 / NCTC 11168): lpxA (Q9PIM1)
- Campylobacter jejuni subsp. jejuni serotype O:23/36 (strain 81-176): lpxA (A1VXZ8)
- Campylobacter jejuni subsp. jejuni serotype O:6 (strain 81116 / NCTC 11828): lpxA (A8FK63)
- Campylobacter lari (strain RM2100 / D67 / ATCC BAA-1060): lpxA (B9KDS6)
- Caulobacter vibrioides (strain ATCC 19089 / CIP 103742 / CB 15) (Caulobacter crescentus): lpxA (Q9A715)
- Caulobacter vibrioides (strain NA1000 / CB15N) (Caulobacter crescentus): lpxA (B8GWR1)
- Chlamydia abortus (strain DSM 27085 / S26/3) (Chlamydophila abortus): lpxA (Q5L723)
- Chlamydia caviae (strain ATCC VR-813 / DSM 19441 / 03DC25 / GPIC) (Chlamydophila caviae): lpxA (Q820F0)
- Chlamydia felis (strain Fe/C-56) (Chlamydophila felis): lpxA (Q252V0)
- Chlamydia muridarum (strain MoPn / Nigg): lpxA (Q9PJL1)
- Chlamydia pneumoniae (Chlamydophila pneumoniae): lpxA (Q9Z7Q4)
- Chlamydia trachomatis serovar A (strain ATCC VR-571B / DSM 19440 / HAR-13): lpxA (Q3KLG6)
- Chlamydia trachomatis serovar D (strain ATCC VR-885 / DSM 19411 / UW-3/Cx): lpxA (O84536)
- Chlamydia trachomatis serovar L2 (strain ATCC VR-902B / DSM 19102 / 434/Bu): lpxA (B0B8A5)
- Chlamydia trachomatis serovar L2b (strain UCH-1/proctitis): lpxA (B0B9Y4)
- Chlorobaculum parvum (strain DSM 263 / NCIMB 8327) (Chlorobium vibrioforme subsp. thiosulfatophilum): lpxA (B3QR04)
- Chlorobaculum tepidum (strain ATCC 49652 / DSM 12025 / NBRC 103806 / TLS) (Chlorobium tepidum): lpxA (Q8KAZ0)
- Chlorobium phaeobacteroides (strain DSM 266 / SMG 266 / 2430): lpxA (A1BIY4)
- Cronobacter sakazakii (strain ATCC BAA-894) (Enterobacter sakazakii): lpxA (A7MI18)
- Cupriavidus metallidurans (strain ATCC 43123 / DSM 2839 / NBRC 102507 / CH34) (Ralstonia metallidurans): lpxA (Q1LNE6)
- Cupriavidus necator (strain ATCC 17699 / DSM 428 / KCTC 22496 / NCIMB 10442 / H16 / Stanier 337) (Ralstonia eutropha): lpxA (Q0KA28)
- Cupriavidus pinatubonensis (strain JMP 134 / LMG 1197) (Cupriavidus necator (strain JMP 134)): lpxA (Q470E9)
- Cupriavidus taiwanensis (strain DSM 17343 / BCRC 17206 / CCUG 44338 / CIP 107171 / LMG 19424 / R1) (Ralstonia taiwanensis (strain LMG 19424)): lpxA (B3R2A5)
- Cyanidium caldarium (Red alga): lpxA (Q9TLX4)
- Ectopseudomonas mendocina (strain ymp) (Pseudomonas mendocina): lpxA (A4XWS9)
- Enterobacter sp. (strain 638): lpxA (A4W6S6)
- Erwinia tasmaniensis (strain DSM 17950 / CFBP 7177 / CIP 109463 / NCPPB 4357 / Et1/99): lpxA (B2VHX8)
- Escherichia coli (strain 55989 / EAEC): lpxA (B7LGP3)
- Escherichia coli (strain ATCC 8739 / DSM 1576 / NBRC 3972 / NCIMB 8545 / WDCM 00012 / Crooks): lpxA (B1IQG0)
- Escherichia coli (strain K12 / DH10B): lpxA (B1XD50)
- Escherichia coli (strain K12 / MC4100 / BW2952): lpxA (C4ZRS3)
- Escherichia coli (strain K12): lpxA (P0A722)
- Escherichia coli (strain SE11): lpxA (B6HZF5)
- Escherichia coli (strain SMS-3-5 / SECEC): lpxA (B1LGY3)
- Escherichia coli (strain UTI89 / UPEC): lpxA (Q1RG08)
- Escherichia coli O127:H6 (strain E2348/69 / EPEC): lpxA (B7UJ82)
- Escherichia coli O139:H28 (strain E24377A / ETEC): lpxA (A7ZHS1)
- Escherichia coli O157:H7: lpxA (Q8X8X8)
- Escherichia coli O157:H7 (strain EC4115 / EHEC): lpxA (B5Z0G0)
- Escherichia coli O17:K52:H18 (strain UMN026 / ExPEC): lpxA (B7N848)
- Escherichia coli O1:K1 / APEC: lpxA (A1A7M5)
- Escherichia coli O45:K1 (strain S88 / ExPEC): lpxA (B7MBG2)
- Escherichia coli O6:H1 (strain CFT073 / ATCC 700928 / UPEC): lpxA (P0A723)
- Escherichia coli O6:K15:H31 (strain 536 / UPEC): lpxA (Q0TLF2)
- Escherichia coli O7:K1 (strain IAI39 / ExPEC): lpxA (B7NIE3)
- Escherichia coli O8 (strain IAI1): lpxA (B7M1Y4)
- Escherichia coli O81 (strain ED1a): lpxA (B7MP41)
- Escherichia coli O9:H4 (strain HS): lpxA (A7ZWC7)
- Escherichia fergusonii (strain ATCC 35469 / DSM 13698 / CCUG 18766 / IAM 14443 / JCM 21226 / LMG 7866 / NBRC 102419 / NCTC 12128 / CDC 0568-73): lpxA (B7LW80)
- Fusobacterium nucleatum subsp. nucleatum (strain ATCC 25586 / DSM 15643 / BCRC 10681 / CIP 101130 / JCM 8532 / KCTC 2640 / LMG 13131 / VPI 4355): lpxA (Q8RFU2)
- Gillisella ampelina (strain ATCC BAA-846 / DSM 112012 / S4) (Agrobacterium vitis): lpxA (B9JX23)
- Glaesserella parasuis serovar 5 (strain SH0165) (Haemophilus parasuis): lpxA (B8F6B1)
- Gloeothece citriformis (strain PCC 7424) (Cyanothece sp. (strain PCC 7424)): lpxA (B7KFS2)
- Haemophilus ducreyi (strain 35000HP / ATCC 700724): lpxA (Q7VM26)
- Haemophilus influenzae (strain 86-028NP): lpxA (Q4QLM5)
- Haemophilus influenzae (strain ATCC 51907 / DSM 11121 / KW20 / Rd): lpxA (P43887)
- Haemophilus influenzae (strain PittEE): lpxA (A5UD43)
- Halorhodospira halophila (strain DSM 244 / SL1) (Ectothiorhodospira halophila (strain DSM 244 / SL1)): lpxA (A1WX11)
- Hamiltonella defensa subsp. Acyrthosiphon pisum (strain 5AT): lpxA (C4K437)
- Helicobacter acinonychis (strain Sheeba): lpxA (Q17ZK1)
- Helicobacter pylori (strain ATCC 700392 / 26695) (Campylobacter pylori): lpxA (O25927)
- Helicobacter pylori (strain DSM 105292 / G27): lpxA (B5Z919)
- Helicobacter pylori (strain HPAG1): lpxA (Q1CRN4)
- Helicobacter pylori (strain J99 / ATCC 700824) (Campylobacter pylori J99): lpxA (Q9ZJL7)
- Helicobacter pylori (strain P12): lpxA (B6JNP1)
- Helicobacter pylori (strain Shi470): lpxA (B2UVD9)
- Herminiimonas arsenicoxydans: lpxA (A4G4T3)
- Histophilus somni (strain 129Pt) (Haemophilus somnus): lpxA (Q0I4M4)
- Histophilus somni (strain 2336) (Haemophilus somnus): lpxA (B0UW61)
- Janthinobacterium sp. (strain Marseille) (Minibacterium massiliensis): lpxA (A6SZN9)
- Klebsiella pneumoniae subsp. pneumoniae (strain ATCC 700721 / MGH 78578): lpxA (A6T4Y3)
- Klebsiella variicola (strain 342) (Klebsiella pneumoniae): lpxA (B5Y1J0)
- Leptothrix cholodnii (strain ATCC 51168 / LMG 8142 / SP-6) (Leptothrix discophora (strain SP-6)): lpxA (B1XXI3)
- Mannheimia succiniciproducens (strain KCTC 0769BP / MBEL55E): lpxA (Q65VE2)
- Mesorhizobium japonicum (strain LMG 29417 / CECT 9101 / MAFF 303099) (Mesorhizobium loti (strain MAFF 303099)): lpxA (Q98MC6)
- Methylobacterium radiotolerans (strain ATCC 27329 / DSM 1819 / JCM 2831 / NBRC 15690 / NCIMB 10815 / 0-1): lpxA (B1LTP4)
- Myxococcus xanthus (strain DK1622): lpxA (Q1D387)
- Nautilia profundicola (strain ATCC BAA-1463 / DSM 18972 / AmH): lpxA (B9L772)
- Neisseria gonorrhoeae (strain ATCC 700825 / FA 1090): lpxA (Q5F5W3)
- Neisseria gonorrhoeae (strain NCCP11945): lpxA (B4RR10)
- Neisseria meningitidis serogroup A / serotype 4A (strain DSM 15465 / Z2491): lpxA (Q9JX26)
- Neisseria meningitidis serogroup B (strain ATCC BAA-335 / MC58): lpxA (P95379)
- Neisseria meningitidis serogroup C (strain 053442): lpxA (A9M3T0)
- Neisseria meningitidis serogroup C / serotype 2a (strain ATCC 700532 / DSM 15464 / FAM18): lpxA (A1KRK9)
- Paraburkholderia phymatum (strain DSM 17167 / CIP 108236 / LMG 21445 / STM815) (Burkholderia phymatum): lpxA (B2JIB4)
- Paraburkholderia phytofirmans (strain DSM 17436 / LMG 22146 / PsJN) (Burkholderia phytofirmans): lpxA (B2T5I2)
- Paraburkholderia xenovorans (strain LB400): lpxA (Q13XC8)
- Paracidovorax citrulli (strain AAC00-1) (Acidovorax citrulli): lpxA (A1TN81)
- Paracoccus denitrificans (strain Pd 1222): lpxA (A1B8X9)
- Pasteurella multocida (strain Pm70): lpxA (Q9CJK8)
- Pectobacterium atrosepticum (strain SCRI 1043 / ATCC BAA-672) (Erwinia carotovora subsp. atroseptica): lpxA (Q6D8D1)
- Pectobacterium carotovorum subsp. carotovorum (strain PC1): lpxA (C6DAJ5)
- Photorhabdus laumondii subsp. laumondii (strain DSM 15139 / CIP 105565 / TT01) (Photorhabdus luminescens subsp. laumondii): lpxA (Q7N8N5)
- Polynucleobacter asymbioticus (strain DSM 18221 / CIP 109841 / QLW-P1DMWA-1) (Polynucleobacter necessarius subsp. asymbioticus): lpxA (A4SYT9)
- Polynucleobacter necessarius subsp. necessarius (strain STIR1): lpxA (B1XTV5)
- Proteus mirabilis: lpxA (P72215)
- Proteus mirabilis (strain HI4320): lpxA (B4F258)
- Pseudomonas aeruginosa (strain ATCC 15692 / DSM 22644 / CIP 104116 / JCM 14847 / LMG 12228 / 1C / PRS 101 / PAO1): lpxA (Q9X6P4)
- Pseudomonas aeruginosa (strain LESB58): lpxA (B7V7U4)
- Pseudomonas aeruginosa (strain UCBPP-PA14): lpxA (Q02RB6)
- Pseudomonas entomophila (strain DSM 28517 / CCUG 61470 / CECT 7985 / L48): lpxA (Q1I638)
- Pseudomonas fluorescens (strain ATCC BAA-477 / NRRL B-23932 / Pf-5): lpxA (Q4KHG4)
- Pseudomonas fluorescens (strain Pf0-1): lpxA (Q3KHA0)
- Pseudomonas fluorescens (strain SBW25): lpxA (C3K607)
- Pseudomonas paraeruginosa (strain DSM 24068 / PA7) (Pseudomonas aeruginosa (strain PA7)): lpxA (A6V1E4)
- Pseudomonas putida (strain ATCC 47054 / DSM 6125 / CFBP 8728 / NCIMB 11950 / KT2440): lpxA (Q88MG8)
- Pseudomonas putida (strain ATCC 700007 / DSM 6899 / JCM 31910 / BCRC 17059 / LMG 24140 / F1): lpxA (A5W838)
- Pseudomonas putida (strain GB-1): lpxA (B0KSB1)
- Pseudomonas putida (strain W619): lpxA (B1JBP8)
- Pseudomonas savastanoi pv. phaseolicola (strain 1448A / Race 6) (Pseudomonas syringae pv. phaseolicola (strain 1448A / Race 6)): lpxA (Q48F71)
- Pseudomonas syringae pv. syringae (strain B728a): lpxA (Q4ZWR6)
- Pseudomonas syringae pv. tomato (strain ATCC BAA-871 / DC3000): lpxA (Q886N1)
- Psychrobacter arcticus (strain DSM 17307 / VKM B-2377 / 273-4): lpxA (Q4FRI4)
- Psychrobacter cryohalolentis (strain ATCC BAA-1226 / DSM 17306 / VKM B-2378 / K5): lpxA (Q1QA21)
- Psychrobacter sp. (strain PRwf-1): lpxA (A5WGE2)
- Psychromonas ingrahamii (strain DSM 17664 / CCUG 51855 / 37): lpxA (A1SYV1)
- Ralstonia nicotianae (strain ATCC BAA-1114 / GMI1000) (Ralstonia solanacearum): lpxA (Q8XZH9)
- Ralstonia pickettii (strain 12J): lpxA (B2UBB3)
- Rhizobium etli (strain ATCC 51251 / DSM 11541 / JCM 21823 / NBRC 15573 / CFN 42): lpxA (Q2K8X7)
- Rhizobium etli (strain CIAT 652): lpxA (B3PYQ2)
- Rhizobium johnstonii (strain DSM 114642 / LMG 32736 / 3841) (Rhizobium leguminosarum bv. viciae): lpxA (Q1MH44)
- Rhizobium leguminosarum bv. trifolii (strain WSM2304): lpxA (B5ZN93)
- Rhizobium meliloti (strain 1021) (Ensifer meliloti) (Sinorhizobium meliloti): lpxA (Q92Q45)
- Rhizobium rhizogenes (strain K84 / ATCC BAA-868) (Agrobacterium radiobacter): lpxA (B9JEY0)
- Rickettsia africae (strain ESF-5): lpxA (C3PM36)
- Rickettsia bellii (strain OSU 85-389): lpxA (A8GUZ4)
- Rickettsia bellii (strain RML369-C): lpxA (Q1RH96)
- Rickettsia canadensis (strain McKiel): lpxA (A8EX76)
- Rickettsia conorii (strain ATCC VR-613 / Malish 7): lpxA (Q92JQ9)
- Rickettsia felis (strain ATCC VR-1525 / URRWXCal2) (Rickettsia azadi): lpxA (Q4UNJ9)
- Rickettsia peacockii (strain Rustic): lpxA (C4K0C1)
- Rickettsia prowazekii (strain Madrid E): lpxA (Q9ZED5)
- Rickettsia rickettsii: lpxA (P32199)
- Rickettsia rickettsii (strain Iowa): lpxA (B0BVR3)
- Rickettsia rickettsii (strain Sheila Smith): lpxA (A8GQC8)
- Rickettsia typhi (strain ATCC VR-144 / Wilmington): lpxA (Q68XZ6)
- Rippkaea orientalis (strain PCC 8801 / RF-1) (Cyanothece sp. (strain PCC 8801)): lpxA (B7JW27)
- Saccharophagus degradans (strain 2-40 / ATCC 43961 / DSM 17024): lpxA (Q21HI4)
- Salmonella agona (strain SL483): lpxA (B5F8U2)
- Salmonella arizonae (strain ATCC BAA-731 / CDC346-86 / RSK2980): lpxA (A9MPI0)
- Salmonella choleraesuis (strain SC-B67): lpxA (Q57T27)
- Salmonella dublin (strain CT_02021853): lpxA (B5FJ28)
- Salmonella enteritidis PT4 (strain P125109): lpxA (B5R420)
- Salmonella gallinarum (strain 287/91 / NCTC 13346): lpxA (B5RHG6)
- Salmonella heidelberg (strain SL476): lpxA (B4TK56)
- Salmonella newport (strain SL254): lpxA (B4SV10)
- Salmonella paratyphi A (strain AKU_12601): lpxA (B5BAN8)
- Salmonella paratyphi A (strain ATCC 9150 / SARB42): lpxA (Q5PD73)
- Salmonella paratyphi B (strain ATCC BAA-1250 / SPB7): lpxA (A9N0T1)
- Salmonella paratyphi C (strain RKS4594): lpxA (C0Q6K4)
- Salmonella schwarzengrund (strain CVM19633): lpxA (B4TYE1)
- Salmonella typhi: lpxA (Q8Z9A2)
- Salmonella typhimurium (strain LT2 / SGSC1412 / ATCC 700720): lpxA (P32200)
- Serratia proteamaculans (strain 568): lpxA (A8GID4)
- Shigella boydii serotype 18 (strain CDC 3083-94 / BS512): lpxA (B2U324)
- Shigella boydii serotype 4 (strain Sb227): lpxA (Q325V9)
- Shigella dysenteriae serotype 1 (strain Sd197): lpxA (Q32JS8)
- Shigella flexneri: lpxA (P0A724)
- Shigella flexneri serotype 5b (strain 8401): lpxA (Q0T828)
- Shigella sonnei (strain Ss046): lpxA (Q3Z5H7)
- Sinorhizobium fredii (strain NBRC 101917 / NGR234): lpxA (C3MBR2)
- Sinorhizobium medicae (strain WSM419) (Ensifer medicae): lpxA (A6U8L2)
- Sodalis glossinidius (strain morsitans): lpxA (Q2NRL9)
- Stenotrophomonas maltophilia (strain K279a): lpxA (B2FHN6)
- Stenotrophomonas maltophilia (strain R551-3): lpxA (B4SQ11)
- Stutzerimonas stutzeri (strain A1501) (Pseudomonas stutzeri): lpxA (A4VJT3)
- Sulfurihydrogenibium sp. (strain YO3AOP1): lpxA (B2V7U3)
- Sulfurimonas denitrificans (strain ATCC 33889 / DSM 1251) (Thiomicrospira denitrificans (strain ATCC 33889 / DSM 1251)): lpxA (Q30QJ1)
- Sulfurovum sp. (strain NBC37-1): lpxA (A6Q9A7)
- Synechocystis sp. (strain ATCC 27184 / PCC 6803 / Kazusa): lpxA (Q55746)
- Syntrophobacter fumaroxidans (strain DSM 10017 / MPOB): lpxA (A0LPR7)
- Syntrophus aciditrophicus (strain SB): lpxA (Q2LVL6)
- Thermodesulfovibrio yellowstonii (strain ATCC 51303 / DSM 11347 / YP87): lpxA (B5YHC0)
- Thiobacillus denitrificans (strain ATCC 25259 / T1): lpxA (Q3SKM9)
- Tolumonas auensis (strain DSM 9187 / NBRC 110442 / TA 4): lpxA (C4L852)
- Trichlorobacter lovleyi (strain ATCC BAA-1151 / DSM 17278 / SZ) (Geobacter lovleyi): lpxA (B3E4H5)
- Variovorax paradoxus (strain S110): lpxA (C5CKT2)
- Verminephrobacter eiseniae (strain EF01-2): lpxA (A1WHV4)
- Vibrio atlanticus (strain LGP32) (Vibrio splendidus (strain Mel32)): lpxA (B7VIQ6)
- Vibrio campbellii (strain ATCC BAA-1116): lpxA (A7MY03)
- Vibrio cholerae serotype O1 (strain ATCC 39315 / El Tor Inaba N16961): lpxA (Q9KPW4)
- Vibrio cholerae serotype O1 (strain ATCC 39541 / Classical Ogawa 395 / O395): lpxA (A5F628)
- Vibrio cholerae serotype O1 (strain M66-2): lpxA (C3LQ20)
- Vibrio parahaemolyticus serotype O3:K6 (strain RIMD 2210633): lpxA (Q87ME9)
- Vibrio vulnificus (strain CMCP6): lpxA (Q8DBE9)
- Vibrio vulnificus (strain YJ016): lpxA (Q7MIH1)
- Wigglesworthia glossinidia brevipalpis: lpxA (Q8D2H3)
- Xanthomonas campestris pv. campestris (strain 8004): lpxA (Q4USP8)
- Xanthomonas campestris pv. campestris (strain ATCC 33913 / DSM 3586 / NCPPB 528 / LMG 568 / P 25): lpxA (Q8PAW5)
- Xanthomonas campestris pv. campestris (strain B100): lpxA (B0RW78)
- Xanthomonas citri pv. citri (strain 306): lpxA (Q8PML7)
- Xanthomonas euvesicatoria pv. vesicatoria (strain 85-10) (Xanthomonas campestris pv. vesicatoria): lpxA (Q3BVL6)
- Xanthomonas oryzae pv. oryzae (strain KACC10331 / KXO85): lpxA (Q5H1F2)
- Xanthomonas oryzae pv. oryzae (strain MAFF 311018): lpxA (Q2P4B7)
- Xanthomonas oryzae pv. oryzae (strain PXO99A): lpxA (B2SR11)
- Xylella fastidiosa (strain 9a5c): lpxA (Q9PEI5)
- Xylella fastidiosa (strain Temecula1 / ATCC 700964): lpxA (Q87EI4)
- Yersinia enterocolitica: lpxA (P32201)
- Yersinia enterocolitica serotype O:8 / biotype 1B (strain NCTC 13174 / 8081): lpxA (A1JP69)
- Yersinia pestis: lpxA (Q8ZH56)
- Yersinia pestis (strain Pestoides F): lpxA (A4TL79)
- Yersinia pestis bv. Antiqua (strain Angola): lpxA (A9R384)
- Yersinia pestis bv. Antiqua (strain Antiqua): lpxA (Q1CAM2)
- Yersinia pestis bv. Antiqua (strain Nepal516): lpxA (Q1CFF9)
- Yersinia pseudotuberculosis serotype I (strain IP32953): lpxA (Q667K1)
- Yersinia pseudotuberculosis serotype IB (strain PB1/+): lpxA (B2JZ22)
- Yersinia pseudotuberculosis serotype O:1b (strain IP 31758): lpxA (A7FFI1)
- Yersinia pseudotuberculosis serotype O:3 (strain YPIII): lpxA (B1JQH2)
